Left side:
- 4-O-methylrhodomycin D [4-O-methylrhodomycin D(1+)]: CHEBI:77074; formula C29H34NO11, charge 1; SMILES CC[C@@]1(O)C[C@H](O[C@H]2C[C@H]([NH3+])[C@H](O)[C@H](C)O2)c2c(O)c3c(c(O)c2[C@H]1C(=O)OC)C(=O)c1cccc(OC)c1C3=O
- H2O [water]: CHEBI:15377; formula H2O, charge 0; SMILES O
Right side:
- 10-carboxy-13-deoxydaunorubicin [10-carboxy-13-deoxydaunorubicin zwitterion]: CHEBI:77076; formula C28H31NO11, charge 0; SMILES CC[C@@]1(O)C[C@H](O[C@H]2C[C@H]([NH3+])[C@H](O)[C@H](C)O2)c2c(O)c3c(c(O)c2[C@H]1C(=O)[O-])C(=O)c1cccc(OC)c1C3=O
- methanol: CHEBI:17790; formula CH4O, charge 0; SMILES CO
- H(+) [hydron]: CHEBI:15378; formula H, charge 1; SMILES [H+]
Reaction SMILES (left to right): CC[C@@]1(O)C[C@H](O[C@H]2C[C@H]([NH3+])[C@H](O)[C@H](C)O2)C2=C(C(O)=C3C(=O)C4=CC=CC(OC)=C4C(=O)C3=C2O)[C@H]1C(=O)OC.[H]O[H]>>CC[C@@]1(O)C[C@H](O[C@H]2C[C@H]([NH3+])[C@H](O)[C@H](C)O2)C2=C(C(O)=C3C(=O)C4=CC=CC(OC)=C4C(=O)C3=C2O)[C@H]1C(=O)[O-].CO.[H+]
Status: approved, chemically balanced.

Enzymes curated in Swiss-Prot (2 proteins, 2 organisms):
- Streptomyces sp. (strain C5): dauP, Rhodomycin D methylesterase DauP (Q55217; experimental; PMID:9098063)
- Streptomyces peucetius: dnrP, Rhodomycin D methylesterase DnrP (Q54809)

Literature: PMID:9098063

These participants make up RHEA:40251: 4-O-methylrhodomycin D + H2O = 10-carboxy-13-deoxydaunorubicin + methanol + H(+)
Cross-references: MetaCyc RXN-14861
